MFAP1: pathway-derived functional interactions
Reactome functional interaction network. Organism: Homo sapiens.

- MFAP1 acts on [catalysis, same complex, shared input] AQR, BCAS2, BUD31, CCDC12, CDC5L, CRNKL1, CTNNBL1, CWC15, CWC22, CWC27, DHX16, EIF4A3, GPKOW, HSPA8, ISY1, PLRG1, PPIE, PPIL1, PPIL2, PPIL3, PRCC, PRPF19, RBM22, RNF113A, SNW1, XAB2, ZNF830.
- MFAP1 acts on [catalysis, shared input] CASC3, CWC25, DHX35, DHX38, GPATCH1, MAGOH, MAGOHB, NSRP1, PPIG, PPIL4, PPWD1, RBM8A, SYF2, UPF3B, WDR70, YJU2.
- MFAP1 acts on and is acted on by [catalysis, same complex, shared input] PQBP1, WBP11.
- MFAP1 is acted on by [catalysis, same complex, shared input] ALYREF, CDC40, CHERP, DDX23, DDX39B, DDX42, DDX46, DDX5, DHX15, DHX9, EFTUD2, FUS, GTF2F1, GTF2F2, HNRNPA1, HNRNPA2B1, HNRNPA3, HNRNPC, HNRNPD, HNRNPF, HNRNPH1, HNRNPH2, HNRNPK, HNRNPL, HNRNPM, HNRNPR, HNRNPU, IK, MTREX, NCBP1, NCBP2, PCBP1, PCBP2, PHF5A, POLR2A, POLR2B, POLR2C, POLR2D, POLR2E, POLR2F, POLR2G, POLR2H, POLR2I, POLR2J, POLR2K, POLR2L, PRPF6, PRPF8, PTBP1, PUF60, RBM10, RBM17, RBMX, SF3A1, SF3A2, SF3A3, SF3B1, SF3B2, SF3B3, SF3B4, SF3B5, SF3B6, SMNDC1, SMU1, SNRNP200, SNRNP40, SNRPA1, SNRPB, SNRPB2, SNRPD1, SNRPD2, SNRPD3, SNRPE, SNRPF, SNRPG, SNRPN, SRRM1, SRRM2, SRRT, SRSF1, SRSF10, SRSF11, SRSF12, SRSF2, SRSF3, SRSF4, SRSF5, SRSF6, SRSF7, SRSF8, SRSF9, TCERG1, TRA2B, TXNL4A, U2AF1, U2AF1L4, U2AF2, U2SURP, YBX1.
- MFAP1 is acted on by [catalysis, shared input] LSM2, LSM3, LSM4, LSM5, LSM6, LSM7, LSM8, PPIH, PRP4K, PRPF3, PRPF31, PRPF4, PRPF40A, RBM25, RBM39, RBM42, RBM5, SART1, SNRNP27, SNRNP70, SNRPA, SNRPC, SNU13, USP39.
- MFAP1 is functionally linked, without direction, to [same complex, shared input] ACIN1, BUD13, PNN, PRPF38A, RBMX2, RNPS1, SAP18, SNIP1, UBL5, WBP4, ZMAT2.